Left side:
- a ganglioside GA1 (d18:1(4E)) [β-D-Gal-(1→3)-β-D-GalNAc-(1→4)-β-D-Gal-(1→4)-β-D-Glc-(1↔1')-Cer]: CHEBI:27938; formula C45H79N2O23R, charge 0; SMILES *C(=O)N[C@@H](CO[C@@H]1O[C@H](CO)[C@@H](O[C@@H]2O[C@H](CO)[C@H](O[C@@H]3O[C@H](CO)[C@H](O)[C@H](O[C@@H]4O[C@H](CO)[C@H](O)[C@H](O)[C@H]4O)[C@H]3NC(C)=O)[C@H](O)[C@H]2O)[C@H](O)[C@H]1O)[C@H](O)/C=C/CCCCCCCCCCCCC
- GDP-beta-L-fucose [GDP-β-L-fucose(2−)]: CHEBI:57273; formula C16H23N5O15P2, charge -2; SMILES C[C@@H]1O[C@H](OP(=O)([O-])OP(=O)([O-])OC[C@H]2O[C@@H](n3cnc4c(=O)[nH]c(N)nc43)[C@H](O)[C@@H]2O)[C@@H](O)[C@H](O)[C@@H]1O
Right side:
- a ganglioside Fuc-GA1 (d18:1(4E)) [α-L-Fuc-(1→2)-β-D-Gal-(1→3)-β-D-GalNAc-(1→4)-β-D-Gal-(1→4)-β-D-Glc-(1↔1')-Cer]: CHEBI:61576; formula C51H89N2O27R, charge 0; SMILES *C(=O)N[C@@H](CO[C@@H]1O[C@H](CO)[C@@H](O[C@@H]2O[C@H](CO)[C@H](O[C@@H]3O[C@H](CO)[C@H](O)[C@H](O[C@@H]4O[C@H](CO)[C@H](O)[C@H](O)[C@H]4O[C@@H]4O[C@@H](C)[C@@H](O)[C@@H](O)[C@@H]4O)[C@H]3NC(C)=O)[C@H](O)[C@H]2O)[C@H](O)[C@H]1O)[C@H](O)/C=C/CCCCCCCCCCCCC
- GDP [GDP(3−)]: CHEBI:58189; formula C10H12N5O11P2, charge -3; SMILES Nc1nc2c(ncn2[C@@H]2O[C@H](COP(=O)([O-])OP(=O)([O-])[O-])[C@@H](O)[C@H]2O)c(=O)[nH]1
- H(+) [hydron]: CHEBI:15378; formula H, charge 1; SMILES [H+]
Reaction SMILES (left to right): *C(=O)N[C@@H](CO[C@@H]1O[C@H](CO)[C@@H](O[C@@H]2O[C@H](CO)[C@H](O[C@@H]3O[C@H](CO)[C@H](O)[C@H](O[C@@H]4O[C@H](CO)[C@H](O)[C@H](O)[C@H]4O)[C@H]3NC(C)=O)[C@H](O)[C@H]2O)[C@H](O)[C@H]1O)[C@H](O)/C=C/CCCCCCCCCCCCC.C[C@@H]1O[C@H](OP(=O)([O-])OP(=O)([O-])OC[C@H]2O[C@@H](N3/C=N\C4=C3N=C(N)NC4=O)[C@H](O)[C@@H]2O)[C@@H](O)[C@H](O)[C@@H]1O>>*C(=O)N[C@@H](CO[C@@H]1O[C@H](CO)[C@@H](O[C@@H]2O[C@H](CO)[C@H](O[C@@H]3O[C@H](CO)[C@H](O)[C@H](O[C@@H]4O[C@H](CO)[C@H](O)[C@H](O)[C@H]4O[C@@H]4O[C@@H](C)[C@@H](O)[C@@H](O)[C@@H]4O)[C@H]3NC(C)=O)[C@H](O)[C@H]2O)[C@H](O)[C@H]1O)[C@H](O)/C=C/CCCCCCCCCCCCC.NC1=NC2=C(N=CN2[C@@H]2O[C@H](COP(=O)([O-])OP(=O)([O-])[O-])[C@@H](O)[C@H]2O)C(=O)N1.[H+]
Status: approved, chemically balanced.

Literature: PMID:11368156, PMID:14967068

These participants make up RHEA:77703: a ganglioside GA1 (d18:1(4E)) + GDP-beta-L-fucose = a ganglioside Fuc-GA1 (d18:1(4E)) + GDP + H(+)
Specific form of: a ganglioside GA1 + GDP-beta-L-fucose = a ganglioside Fuc-GA1 + GDP + H(+) (RHEA:48320)
